Identification of epilepsy related pathways using genome-wide DNA methylation measures: A trio-based approach
Identification of epilepsy related pathways using genome-wide DNA methylation measures: A trio-based approach. Ozkan Ozdemir, et al. PLoS One. 2019;14(2):e0211917. PMC6368378, F3

The genes in the pathway are dual-colored relative to epileptic and healthy groups. Rescaled b values are colored from green to red using the new (-1, 1) range. Epileptic group is represented on the left half and healthy group on the right half of the box representing each gene.
